sodium pentaborate
Rattus norvegicus, Comparative Toxicogenomics Database, MeSH C538809

Effects on cell and tissue processes:
- sodium pentaborate analog results in decreased sprouting angiogenesis, in Aorta (PMID 27206737)
